DUMP biosynthesis in Acaryochloris marina (strain MBIC 11017)

Class: Pyrimidine metabolism

Sub-pathway: dUMP from dCTP (dUTP route)
Step 2 of 2: Deoxyuridine 5'-triphosphate nucleotidohydrolase, gene dut (AM1_5223), UniProt B0C9N7, EC 3.6.1.23
  dUTP + H2O = dUMP + diphosphate + H(+) [RHEA:10248]
  Cofactors: Mg(2+)
  Evidence for the pathway: by sequence model
